# Exocyst complex component 8 (gene EXOC8, UniProt Q8IYI6, HMDBP08387, locus 1q42.2); also called Exocyst complex 84 kDa subunit

Organism: Homo sapiens
Location: Cytoplasm; Cell projection; growth cone
General function: Involved in protein binding
Specific function: Component of the exocyst complex involved in the docking of exocystic vesicles with fusion sites on the plasma membrane
Domains: Vps51 (PF08700)

## Associated metabolites
Guanosine triphosphate

## References
PMID 14702039, PMID 15489334, PMID 16710414, PMID 18669648, PMID 17924679, PMID 14525976